Kinase: HIPK2 (homeodomain interacting protein kinase 2)
Species: Homo sapiens
Database: PhosphoSitePlus kinase-substrate dataset
Notation: residue and position, then seven residues on each side, with modifiable residues in lower case

Substrates (24):
- CTBP1 (C-terminal binding protein 1): S422 AHPPHAPsPGQTVkP (in vivo and in vitro)
- ZBTB4 (zinc finger and BTB domain containing 4): T797 ERPGGtPtPVIAYsK (in vitro); T983 AAPPAPPtPPPPTLP (in vitro); T795 AAERPGGtPtPVIAY (in vitro)
- CBX4 (chromobox 4): T497 SLQVkPEtPASAAVA (in vivo)
- HMGA1 (high mobility group AT-hook 1): T78 ktrkttttPGrkPrG (in vitro); S36 PRkQPPVsPGtALVG (in vitro); T67 kTRkTTTtPGRkPrG (in vitro); T53 kEPsEVPtPkRPrGr (in vitro); T42 kEPsEVPtPkrPrGr (in vitro)
- HDAC3 (histone deacetylase 3): S374 KMLNHAPsVQIHDVP (in vivo)
- TP53 (tumor protein p53): S46 AMDDLMLsPDDIEQW in TAD2 (in vivo and in vitro)
- SIAH2 (siah E3 ubiquitin protein ligase 2): S68 GGGAGPVsPQHHELT (in vivo); T119 PTCRGALtPSIRNLA (in vivo); T26 PPPQPQHtPsPAAPP (in vivo); S28 PQPQHtPsPAAPPAA (in vivo and in vitro)
- ELF4 (E74 like ETS transcription factor 4): S369 ASLELGPsLDEEIPT (in vivo)
- CEBPB (CCAAT enhancer binding protein beta): S76 HERAIDFsPyLEPLG (in vivo and in vitro); T235 SsssPPGtPSPADAK (in vivo and in vitro)
- RUNX1 (RUNX family transcription factor 1): S276 VHPAtPIsPGRASGM (in vivo); S249 DTRQIQPsPPWsyDQ (in vivo); T273 sPsVHPAtPIsPGRA (in vivo)
- KLF3 (KLF transcription factor 3): S78 sPPsAGNsPSSLKFP (in vivo); S108 sPPIKKysPPsPGVQ (in vivo); S101 GLsMPsssPPIKKys (in vivo); S250 KRPLPVEsPDtQRKR (in vivo and in vitro); S224 PPLMNsVsPPQALLQ (in vivo); S111 IKKysPPsPGVQPFG (in vivo); S71 LTVNKRSsPPsAGNs (in vivo); S92 PSSHRRAsPGLsMPs (in vivo); S216 DYYPEEMsPPLMNsV (in vivo)
- PPM1D (protein phosphatase, Mg2+/Mn2+ dependent 1D): S85 PLPDAGAsPAPsRCC in PP2C (in vivo and in vitro); S54 QPLPPRPsPAALPGG (in vitro)
- CREB1 (cAMP responsive element binding protein 1): S257 PGVVMAssPALPTQP (in vivo and in vitro)
- TP63 (tumor protein p63): T491 PQQRNALtPTTIPDG (in vivo and in vitro)
- CDKN1B (cyclin dependent kinase inhibitor 1B): S10 NVRVSNGsPsLErMD (in vivo and in vitro)
- SPAST (spastin): S268 sGHHRAPsySGLSMV (in vivo and in vitro)
- SIRT1 (sirtuin 1): S682 SDSGTCQsPSLEEPM (in vivo and in vitro); S27 ADREAAssPAGEPLR (in vitro)
- EP300 (EP300 lysine acetyltransferase): S2279 PVQPNPMsPQQHMLP (in vivo)
- TLE1 (TLE family member 1, transcriptional corepressor): S289 DAsssPAstAsSASS (in vivo); S286 LKkDAsssPAstAsS (in vivo); S239 KDSsHYDsDGDKsDD (in vivo)
- HIPK2 (homeodomain interacting protein kinase 2): T838 SKRVKENtPPRCAMV (in vitro); S827 SSSQAIssPQRSKRV (in vitro); T880 QTIVIPDtPsPTVSV (in vivo and in vitro); Y361 SkAVCstyLQsRYyR in Pkinase (in vivo); S364 VCstyLQsRYyRAPE in Pkinase (in vivo); S924 SCVTVHDsPYSDSSS (in vitro); S848 RCAMVHSsPACSTSV (in vitro); S934 SDSSSNTsPYSVQQR (in vitro); S668 GFQGLQAsPSkHAGY (in vitro); S882 IVIPDtPsPTVSVIT (in vivo and in vitro)
- CTBP2 (C-terminal binding protein 2): S428 AHPSQAPsPNQPTKH (in vivo and in vitro)
- MECP2 (methyl-CpG binding protein 2): S80 AVPEAsAsPKQRRsI (in vivo and in vitro, mouse kinase); S216 VkRVLEKsPGkLLVk (in vivo and in vitro); S80 AVPEAsAsPKQRRsI (in vitro)
- NOTCH1 (notch receptor 1): T2511 VPEHPFLtPsPEsPD (in vivo)
- PML (PML nuclear body scaffold): S36 PSEGRQPsPsPsPtE (in vitro); S8 MEPAPARsPRPQQDP (in vitro); S38 EGRQPsPsPsPtERA (in vivo and in vitro)
